Regulon: ZCF28 regulon
Organism: Candida albicans SC5314
Source: YEASTRACT+
Targets: 75 genes: 0 with DNA binding evidence, 75 with expression evidence, 0 with both
Sign: positive means that the factor raises the gene's expression
Systematic name: C1_09100W_A
Product: Zcf28p

Microarray analysis - WT vs TF Deletion (indirect evidence; PMID 22359502). Strain DAY185. Condition: Grown from overnight YPD cultures and inoculated into 50 ml Spider medium at OD 0.2 for 8 hours at 37°C with 220-rpm agitation. Transcription factor gene deletion. Genes negatively regulated (5):
ALS4, C2_07630C_A, C5_00040C_A, CSH1, CSR1

Microarray analysis - wt vs TF mutant (indirect evidence; PMID 22359502). Strain SC5314. Condition: Spider medium. Genes negatively regulated (4):
C4_01340W_A, PGA19, PRA1, ZRT101

Microarray analysis - wt vs TF mutant (indirect evidence; PMID 22359502). Strain SC5314. Condition: Spider medium. Genes positively regulated (7):
CR_08260C_A, CSA2, HGT12, PGA13, PGA60, SAP2, SOD5

Microarray analysis - WT vs TF Deletion (indirect evidence; PMID 22359502). Strain DAY185. Condition: Grown from overnight YPD cultures and inoculated into 50 ml Spider medium at OD 0.2 for 8 hours at 37°C with 220-rpm agitation. Transcription factor gene deletion. Genes positively regulated (59):
ACE2, ADH1, ADH5, ALS3, ALS6, C1_05160C_A, C1_08350C_A, C1_11320C_A, C1_11850W_A, C6_03370W_A, C7_01510W_A, C7_04320W_A, CAP1, CDR1, CRH11, DFG5, ECE1, ECM33, ECM331, EFG1, ERG11, FLO8, GAL1, GCA2, HGT6,
HWP1, HYR1, IFF3, IFF4, IFF8, KIP4, PCK1, PGA18, PGA22, PGA23, PGA25, PGA28, PGA34, PGA38, PGA4, PGA48, PGA54, PHR2, PLB3, RBR1, RBT1, RFG1, RME1, SAP4, SAP5,
SAP6, SOD6, SSR1, STF2, UGP1, UME6, UPC2, UTR2, ZCF28
